pyruvate fermentation to butanoate (MetaCyc pathway)

9 reactions in ModelSEED biochemistry, ordered through shared intermediates.

1. Phosphate + Butyryl-CoA <=> CoA + Butanoylphosphate
  butanoyl-CoA:phosphate butanoyltransferase, rxn00871; EC 2.3.1.19; dG'0 5.0 +/- 0.5 kcal/mol (eQuilibrator)
2. ATP + Butyrate <=> ADP + Butanoylphosphate
  ATP:butanoate 1-phosphotransferase, rxn01236; EC 2.7.2.7
3. NAD + (S)-3-Hydroxybutyryl-CoA <=> NADH + H+ + Acetoacetyl-CoA
  (S)-3-Hydroxybutanoyl-CoA:NAD+ oxidoreductase, rxn01451; EC 1.1.1.211, 1.1.1.35; dG'0 2.1 +/- 1.7 kcal/mol (openTECR)
4. 2 Acetyl-CoA <=> CoA + Acetoacetyl-CoA
  Acetyl-CoA:acetyl-CoA C-acetyltransferase, rxn00178; EC 2.3.1.9; dG'0 5.7 +/- 0.6 kcal/mol (openTECR)
5. (S)-3-Hydroxybutyryl-CoA <=> H2O + Crotonyl-CoA
  (S)-3-Hydroxybutanoyl-CoA hydro-lyase, rxn02167; EC 4.2.1.-, 4.2.1.17, 4.2.1.55; dG'0 0.8 +/- 0.3 kcal/mol (openTECR)
6. Butyryl-CoA + ETF-Oxidized <=> Crotonyl-CoA + ETF-Reduced
  short-chain acyl-coenzyme A dehydrogenase, rxn19247; EC 1.3.8.1
7. CoA + Pyruvate + Oxidized-ferredoxins <=> CO2 + Acetyl-CoA + H+ + Reduced-ferredoxins
  pyruvate oxidoreductase, rxn20651; EC 1.2.7.1
8. CoA => 2 Acetyl-CoA
  unnamed reaction, rxn43338
9. CoA + Pyruvate + 2 Oxidized-ferredoxins <=> CO2 + Acetyl-CoA + H+ + 2 Reduced-ferredoxins
  unnamed reaction, rxn45876

Classes: Fermentation to Butanoate; L-glutamate Degradation; Fermentation of Pyruvate; Fermentation to Short-Chain Fatty Acids; ; Proteinogenic Amino Acid Degradation; Amino Acid Degradation; Generation of Precursor Metabolite and Energy; Degradation/Utilization/Assimilation

Contained in: superpathway of Clostridium acetobutylicum acidogenic fermentation; L-glutamate degradation VII (to butanoate); superpathway of Clostridium acetobutylicum acidogenic and solventogenic fermentation